HPV E5 to p21-cell cycle G1/S
KEGG network element N00362, Homo sapiens
Type: Pathogen

Definition:
E5 -| (CDKN1A,CDKN1B)

Steps:
Step 1: E5 (Alphapapillomavirus protein E5) inhibits (CDKN1A,CDKN1B).

Perturbants:
* K21812 (E5)  E5; HPV protein E5

Genes:
* CDKN1A; cyclin dependent kinase inhibitor 1A (GeneID 1026)
* CDKN1B; cyclin dependent kinase inhibitor 1B (GeneID 1027)

Network maps:
* Human papillomavirus (HPV) (nt06166)

Pathways:
* Human papillomavirus infection (hsa05165)

Diseases:
* Cervical cancer (H00030)

References:
* de Freitas AC et al. Molecular targets of HPV oncoproteins: potential biomarkers for cervical carcinogenesis. Biochim Biophys Acta 1845:91-103 (2014) doi:10.1016/j.bbcan.2013.12.004
* Venuti A et al. Papillomavirus E5: the smallest oncoprotein with many functions. Mol Cancer 10:140 (2011) doi:10.1186/1476-4598-10-140
* DiMaio D and Petti LM. The E5 proteins. Virology 445:99-114 (2013) doi:10.1016/j.virol.2013.05.006
* Tsao YP et al. Human papillomavirus type 11 and 16 E5 represses p21(WafI/SdiI/CipI) gene expression in fibroblasts and keratinocytes. J Virol 70:7535-9 (1996) PMID:8892872
